Organism: Mus musculus
Source: CORUM
Cell line: cortical astrocytes
Purification: coimmunoprecipitation; cross-linking studies
Reference: PMID 15102837

Subunits (2):
- Dag1 (dystroglycan 1): Dystroglycan
- Kcnj10 (potassium inwardly-rectifying channel, subfamily J, member 10): ATP-sensitive inward rectifier potassium channel 10

Complex: Kir4.1-beta-dystroglycan complex
The dystroglycan subunit has been described as beta-dystroglycan.
Functions: cation transmembrane transporter activity; cation transport; ion channel activity; plasma membrane
